enabled by spi1b Drer
GO-CAM causal activity model. Organism: Danio rerio.
Gene products: csf3r, spi1b

Activities:
1. activity of spi1b [PMID 32668722]
   part of: macrophage differentiation [PMID 32668722]
2. molecular sequestering activity, enabled by csf3r [PMID 32668722]
   part of: neutrophil differentiation [PMID 32668722]